Miat (MGI:MGI:2444886)
GO-CAM causal activity model. Organism: Mus musculus.

Annotated activities:
- Miat acts causally upstream of or within glial cell differentiation (results in acquisition of features of Mueller cell) [mutant phenotype: PMID 20459797]
- Miat acts causally upstream of or within amacrine cell differentiation (results in acquisition of features of amacrine cell) [mutant phenotype: PMID 20459797]
- Miat acts causally upstream of or within retinal rod cell development (occurs in retina; results in development of retinal rod cell) [mutant phenotype: PMID 16877424]
- Miat acts causally upstream of or within stem cell population maintenance [mutant phenotype: PMID 20026622]
- Miat has protein binding; input Sf1 [physical interaction: PMID 25145264]
- Miat has protein binding; input Celf3 [physical interaction: PMID 25145264]
Other statements:
- Miat (located in nuclear body (part of neuroblast (sensu Vertebrata))) [direct assay: PMID 25145264]
- Miat (located in nucleus (part of retina)) [direct assay: PMID 20459797]